Type: protein
Organism: Homo sapiens

Targets:
1. [this protein] up-regulates TUBA1A by binding. PMID 11956313
2. [this protein] up-regulates TUBA1B by binding. PMID 11956313
3. [this protein] up-regulates TUBA1C by binding. PMID 11956313
4. [this protein] up-regulates TUBA3E by binding. PMID 11956313
5. [this protein] up-regulates TUBA4A by binding. PMID 11956313
6. [this protein] up-regulates TUBA8 by binding. PMID 11956313
7. [this protein] up-regulates TUBAC Family (protein family) by binding. PMID 11956313
8. [this protein] up-regulates TUBB by binding. PMID 11956313
9. [this protein] up-regulates TUBB2A by binding. PMID 11956313
10. [this protein] up-regulates TUBB3 by binding. PMID 11956313
11. [this protein] up-regulates TUBB4A by binding. PMID 11956313
12. [this protein] up-regulates TUBB4B by binding. PMID 11956313
13. [this protein] up-regulates TUBB6 by binding. PMID 11956313
14. [this protein] up-regulates TUBD1 by binding. PMID 11956313
15. [this protein] up-regulates TUBG1 by binding. PMID 11956313
16. [this protein] up-regulates Tubulin (protein family) by binding. PMID 11956313

Regulator: NUMA1
Identifier: Q14980
Protein name: Nuclear mitotic apparatus protein 1